MNXR170849: S-methyl-1-thio-D-xylulose 5-phosphate:glutathione methylthiotransferase

Reaction: S-methyl-1-thio-D-xylulose 5-phosphate + glutathione = 1-deoxy-D-xylulose 5-phosphate + S-(methylsulfanyl)glutathione
Mass and charge balanced.
Compounds:
- S-methyl-1-thio-D-xylulose 5-phosphate (MNXM114435; chebi:141466), C6H11O7PS, charge -2, SMILES CSCC(=O)[C@@H](O)[C@H](O)COP(=O)([O-])[O-]
- glutathione (MNXM490899; chebi:57925), C10H16N3O6S, charge -1, SMILES [NH3+][C@@H](CCC(=O)N[C@@H](CS)C(=O)NCC(=O)[O-])C(=O)[O-]
- 1-deoxy-D-xylulose 5-phosphate (MNXM622; chebi:57792), C5H9O7P, charge -2, SMILES CC(=O)[C@@H](O)[C@H](O)COP(=O)([O-])[O-]
- S-(methylsulfanyl)glutathione (MNXM746459; chebi:141468), C11H18N3O6S2, charge -1, SMILES CSSC[C@H](NC(=O)CC[C@H]([NH3+])C(=O)[O-])C(=O)NCC(=O)[O-]
EC numbers: 2.8.4.6 (S-methyl-1-thioxylulose 5-phosphate methylthiotransferase)

The same reaction in each source database:
- KEGG R12946 (S-methyl-1-thio-D-xylulose 5-phosphate:glutathione methylthiotransferase): S-Methyl-1-thio-D-xylulose 5-phosphate + Glutathione <=> 1-Deoxy-D-xylulose 5-phosphate + S-(Methylsulfanyl)glutathione
- MetaCyc RXN-21333: S-methyl-1-thio-D-xylulose 5-phosphate + glutathione => 1-deoxy-D-xylulose 5-phosphate + S-(methylsulfanyl)glutathione
- Rhea 57080: S-methyl-1-thio-D-xylulose 5-phosphate + glutathione = S-(methylsulfanyl)glutathione + 1-deoxy-D-xylulose 5-phosphate
